mangiferin
Rattus norvegicus, Comparative Toxicogenomics Database, MeSH C013592

Mangiferin results in decreased activity of protein:
- Cyp1a2, Cyp2c6, Cyp2e1, Cyp3a23-3a1 (PMID 18053976)

Mangiferin results in decreased expression of protein:
- Ager (PMID 24036348)
- Dgat2 (PMID 22292039)

Mangiferin results in increased expression of protein:
- Cd36, Cpt1a (PMID 22292039)

Mangiferin affects the expression of mRNA:
- Dgat2 (PMID 25123789)
- Ptgs2 (PMID 19026997)

Mangiferin affects the expression of protein:
- Dgat2 (PMID 25123789)
- Ins1 (PMID 24167738)

Mangiferin results in increased phosphorylation of protein:
- Acaca (PMID 22292039)

Mangiferin results in decreased expression of mRNA:
- Ager (PMID 24036348)

Mangiferin results in increased activity of protein:
- Cyp2b1 (PMID 18053976)

Mangiferin results in increased expression of mRNA:
- Glo1 (PMID 24036348)

Interactions in context:
- dorsomorphin inhibits the reaction [mangiferin results in increased phosphorylation of ACACA protein] (PMID 22292039)
- mangiferin inhibits the reaction [AGT protein results in decreased expression of PLAU mRNA] (PMID 19706694)
- mangiferin inhibits the reaction [AGT protein results in increased expression of AGTR1A mRNA] (PMID 17645561, 19706694)
- mangiferin inhibits the reaction [AGT protein results in increased expression of AGTR1A protein] (PMID 17645561)
- mangiferin inhibits the reaction [AGT protein results in increased expression of COL1A1 mRNA] (PMID 19706694)
- mangiferin inhibits the reaction [AGT protein results in increased expression of COL4A1 mRNA] (PMID 19706694)
- mangiferin inhibits the reaction [AGT protein results in increased expression of FN1 mRNA] (PMID 19706694)
- mangiferin inhibits the reaction [AGT protein results in increased expression of FN1 protein] (PMID 19706694)
- mangiferin inhibits the reaction [AGT protein results in increased expression of SERPINE1 mRNA] (PMID 19706694)
- mangiferin inhibits the reaction [AGT protein results in increased expression of TGFB1 mRNA] (PMID 19706694)
- mangiferin inhibits the reaction [AGT protein results in increased expression of TGFB1 protein] (PMID 19706694)
- mangiferin inhibits the reaction [Excitatory Amino Acid Agonists affects the localization of AIFM1 protein] (PMID 19201465)
- mangiferin inhibits the reaction [Excitatory Amino Acid Agonists results in decreased phosphorylation of AKT1 protein] (PMID 19201465)
- mangiferin inhibits the reaction [Excitatory Amino Acid Agonists results in increased expression of BAX protein] (PMID 19201465)
- mangiferin inhibits the reaction [Galactosamine results in decreased expression of BCL2 protein] (PMID 22118634)
- mangiferin inhibits the reaction [Galactosamine results in increased expression of CASP3 protein] (PMID 22118634, 22310181)
- mangiferin inhibits the reaction [Galactosamine results in increased expression of CASP9 protein] (PMID 22118634)
- mangiferin inhibits the reaction [Cyclophosphamide results in decreased activity of CAT protein] (PMID 16076520)
- mangiferin inhibits the reaction [Excitatory Amino Acid Agonists results in decreased activity of CAT protein] (PMID 19201465)
- mangiferin inhibits the reaction [Isoproterenol results in decreased activity of CAT protein] (PMID 16584858, 16697266)
- mangiferin inhibits the reaction [Streptozocin results in decreased activity of CAT protein] (PMID 29223569)
- dorsomorphin inhibits the reaction [mangiferin results in increased expression of CD36 protein] (PMID 22292039)
- mangiferin inhibits the reaction [Galactosamine results in increased phosphorylation of CHUK protein] (PMID 22310181)
- dorsomorphin inhibits the reaction [mangiferin results in increased expression of CPT1A protein] (PMID 22292039)
- mangiferin inhibits the reaction [Isoproterenol results in decreased activity of CTSD protein] (PMID 19172585)
- dorsomorphin inhibits the reaction [mangiferin results in increased expression of DGAT2 protein] (PMID 22292039)
- [mangiferin co-treated with Sitagliptin Phosphate] results in increased expression of GCG protein alternative form (PMID 22948814)
- mangiferin results in increased expression of and results in increased activity of GLO1 protein (PMID 24036348)
- mangiferin inhibits the reaction [Streptozocin results in increased activity of GPT protein] (PMID 29223569)
- mangiferin inhibits the reaction [Isoproterenol results in decreased activity of GSR protein] (PMID 16697266)
- mangiferin inhibits the reaction [Isoproterenol results in decreased activity of GUSB protein] (PMID 19172585)
- bisphenol A diglycidyl ether inhibits the reaction [mangiferin inhibits the reaction [Methotrexate results in decreased expression of HMOX1 mRNA]] (PMID 36249937)
- mangiferin inhibits the reaction [Galactosamine results in decreased expression of HMOX1 protein] (PMID 22310181)
- mangiferin inhibits the reaction [Methotrexate results in decreased expression of HMOX1 mRNA] (PMID 36249937)
- mangiferin inhibits the reaction [Galactosamine results in increased expression of IFNG mRNA] (PMID 22310181)
- mangiferin inhibits the reaction [[lipopolysaccharide, Escherichia coli O111 B4 co-treated with IFNG protein] results in increased expression of NOS2 mRNA] (PMID 12694877)
- mangiferin inhibits the reaction [Galactosamine results in increased phosphorylation of IKBKB protein] (PMID 22310181)
- mangiferin inhibits the reaction [Galactosamine results in decreased expression of IL10 mRNA] (PMID 22310181)
- mangiferin inhibits the reaction [Galactosamine results in increased expression of IL12B mRNA] (PMID 22310181)
- mangiferin inhibits the reaction [Galactosamine results in increased expression of IL18 mRNA] (PMID 22310181)
- mangiferin inhibits the reaction [Galactosamine results in increased expression of IL1B mRNA] (PMID 22310181)
- mangiferin inhibits the reaction [IL1B protein results in increased expression of NOS2 mRNA] (PMID 15381052)
- mangiferin inhibits the reaction [IL1B protein results in increased expression of PTGS2 mRNA] (PMID 15381052)
- mangiferin inhibits the reaction [Methotrexate results in increased expression of IL1B protein] (PMID 36249937)
- mangiferin inhibits the reaction [Galactosamine results in increased expression of IL6 mRNA] (PMID 22310181)
- mangiferin inhibits the reaction [Streptozocin results in increased expression of IL6 protein] (PMID 37044004)
- [mangiferin co-treated with Sitagliptin Phosphate] results in increased expression of INS1 protein (PMID 22948814)
- mangiferin inhibits the reaction [Streptozocin results in increased expression of INS1 protein] (PMID 37044004)
- mangiferin inhibits the reaction [Excitatory Amino Acid Agonists results in increased phosphorylation of MAPK1 protein] (PMID 19201465)
- mangiferin inhibits the reaction [Excitatory Amino Acid Agonists results in increased phosphorylation of MAPK3 protein] (PMID 19201465)
- bisphenol A diglycidyl ether inhibits the reaction [mangiferin inhibits the reaction [Methotrexate results in decreased expression of NFE2L2 mRNA]] (PMID 36249937)
- mangiferin affects the reaction [Galactosamine affects the localization of NFE2L2 protein] (PMID 22310181)
- mangiferin inhibits the reaction [Galactosamine results in decreased expression of NFE2L2 protein] (PMID 22310181)
- mangiferin inhibits the reaction [Methotrexate results in decreased expression of NFE2L2 mRNA] (PMID 36249937)
- bisphenol A diglycidyl ether inhibits the reaction [mangiferin inhibits the reaction [Methotrexate results in increased expression of NFKB1 mRNA]] (PMID 36249937)
- mangiferin inhibits the reaction [Methotrexate results in increased expression of NFKB1 mRNA] (PMID 36249937)
- mangiferin inhibits the reaction [Galactosamine results in decreased expression of NFKBIA protein] (PMID 22310181)
- bisphenol A diglycidyl ether inhibits the reaction [mangiferin inhibits the reaction [Methotrexate results in increased expression of NOS2 mRNA]] (PMID 36249937)
- mangiferin inhibits the reaction [Galactosamine results in increased expression of NOS2 protein] (PMID 22118634, 22310181)
- mangiferin inhibits the reaction [[lipopolysaccharide, Escherichia coli O111 B4 co-treated with TNF protein] results in increased expression of NOS2 mRNA] (PMID 12694877)
- mangiferin inhibits the reaction [[lipopolysaccharide, Escherichia coli O111 B4 co-treated with TNF protein] results in increased secretion of NOS2 mRNA] (PMID 12694877)
- mangiferin inhibits the reaction [Methotrexate results in increased expression of NOS2 mRNA] (PMID 36249937)
- mangiferin promotes the reaction [[lipopolysaccharide, Escherichia coli O111 B4 co-treated with TNFB protein] results in increased expression of NOS2 mRNA] (PMID 12694877)
- mangiferin inhibits the reaction [Galactosamine results in decreased expression of NQO1 protein] (PMID 22310181)
- bisphenol A diglycidyl ether inhibits the reaction [mangiferin inhibits the reaction [Methotrexate results in increased expression of OGA protein]] (PMID 36249937)
- mangiferin inhibits the reaction [Methotrexate results in increased expression of OGA protein] (PMID 36249937)
- bisphenol A diglycidyl ether inhibits the reaction [mangiferin inhibits the reaction [Methotrexate results in decreased expression of PPARG mRNA]] (PMID 36249937)
- mangiferin inhibits the reaction [Methotrexate results in decreased expression of PPARG mRNA] (PMID 36249937)
- mangiferin inhibits the reaction [Streptozocin results in decreased expression of PPARG mRNA] (PMID 29223569)
- mangiferin inhibits the reaction [Streptozocin results in decreased expression of PPARG protein] (PMID 29223569, 37044004)
- dorsomorphin inhibits the reaction [mangiferin results in increased phosphorylation of and results in increased activity of PRKAA1 protein] (PMID 22292039)
- mangiferin results in increased phosphorylation of and results in increased activity of PRKAA1 protein (PMID 22292039)
- mangiferin inhibits the reaction [Lipopolysaccharides results in increased expression of PTGS2 protein] (PMID 18621015)
- mangiferin inhibits the reaction [Methotrexate results in increased expression of PTGS2 protein] (PMID 36249937)
- bisphenol A diglycidyl ether inhibits the reaction [mangiferin inhibits the reaction [Methotrexate results in increased expression of and results in increased phosphorylation of RELA protein]] (PMID 36249937)
- mangiferin inhibits the reaction [Excitatory Amino Acid Agonists affects the localization of and results in increased activity of RELA protein] (PMID 19201465)
- mangiferin inhibits the reaction [Galactosamine results in increased expression of RELA protein] (PMID 22310181)
- mangiferin inhibits the reaction [Methotrexate results in increased expression of and results in increased phosphorylation of RELA protein] (PMID 36249937)
- mangiferin inhibits the reaction [Streptozocin results in increased expression of RELA mRNA] (PMID 37044004)
- mangiferin inhibits the reaction [Streptozocin results in decreased expression of SLC2A4 mRNA] (PMID 29223569)
- mangiferin inhibits the reaction [Streptozocin results in decreased expression of SLC2A4 protein] (PMID 29223569)
- mangiferin inhibits the reaction [Streptozocin results in increased secretion of TGFB1 protein] (PMID 19960420)
- mangiferin inhibits the reaction [Galactosamine results in increased expression of TNF mRNA] (PMID 22310181)
- mangiferin inhibits the reaction [Galactosamine results in increased expression of TNF protein] (PMID 22118634)
- mangiferin inhibits the reaction [Isoproterenol results in increased expression of TNF protein] (PMID 19172585)
- mangiferin inhibits the reaction [Methotrexate results in increased expression of TNF protein] (PMID 36249937)
- mangiferin inhibits the reaction [Streptozocin results in increased expression of TNF protein] (PMID 37044004)
- mangiferin inhibits the reaction [Oxygen deficiency results in increased expression of TP53 protein] (PMID 10657591)

Effects on cell and tissue processes:
- mangiferin inhibits the reaction [Oxygen deficiency results in increased apoptotic process], in Myocytes, Cardiac (PMID 10657591)
- mangiferin inhibits the reaction [Oxidopamine results in increased cell killing], in Mesencephalon, Cells, Cultured (PMID 23087136)
- mangiferin affects cellular response to oxidative stress, in Liver (PMID 24167738)
- mangiferin affects cellular response to oxidative stress, in Kidney (PMID 24036348, 24167738)
- mangiferin inhibits the reaction [[Galactosamine results in increased abundance of Reactive Oxygen Species] which results in increased cellular response to oxidative stress], in Kidney (PMID 22118634)
- mangiferin inhibits the reaction [Streptozocin results in increased cholesterol biosynthetic process], in Liver (PMID 29223569)
- mangiferin inhibits the reaction [[Streptozocin affects cholesterol metabolic process] which results in decreased abundance of Cholesterol, HDL], in Plasma (PMID 37044004)
- mangiferin inhibits the reaction [[Streptozocin affects cholesterol metabolic process] which results in increased abundance of Cholesterol], in Plasma (PMID 37044004)
- mangiferin inhibits the reaction [[Streptozocin affects cholesterol metabolic process] which results in increased abundance of Cholesterol, LDL], in Plasma (PMID 37044004)
- bisphenol A diglycidyl ether inhibits the reaction [mangiferin inhibits the reaction [[Methotrexate affects creatinine metabolic process] which results in increased abundance of Creatinine]], in Serum (PMID 36249937)
- mangiferin inhibits the reaction [[Methotrexate affects creatinine metabolic process] which results in increased abundance of Creatinine], in Serum (PMID 36249937)
- mangiferin results in increased fatty acid beta-oxidation, in Liver (PMID 22292039)
- mangiferin inhibits the reaction [Dietary Fats results in increased fatty acid biosynthetic process], in Plasma (PMID 22292039)
- mangiferin inhibits the reaction [Dietary Fats results in increased fatty acid biosynthetic process], in Liver (PMID 22292039)
- mangiferin affects glutathione biosynthetic process, in Kidney (PMID 24036348)
- mangiferin inhibits the reaction [Streptozocin results in decreased glutathione biosynthetic process], in Liver (PMID 29223569)
- bisphenol A diglycidyl ether inhibits the reaction [mangiferin inhibits the reaction [[Methotrexate affects glutathione metabolic process] which results in decreased abundance of Glutathione]], in Kidney (PMID 36249937)
- mangiferin inhibits the reaction [[Methotrexate affects glutathione metabolic process] which results in decreased abundance of Glutathione], in Kidney (PMID 36249937)
- mangiferin inhibits the reaction [tert-Butylhydroperoxide affects glutathione metabolic process], in Hepatocytes, Cells, Cultured (PMID 18502604)
- mangiferin inhibits the reaction [Streptozocin results in decreased glycogen biosynthetic process], in Liver (PMID 29223569)
- mangiferin results in increased iron ion transport, in Liver (PMID 18243014)
- mangiferin inhibits the reaction [Streptozocin results in increased L-aspartate:2-oxoglutarate aminotransferase activity], in Serum (PMID 29223569)
- mangiferin inhibits the reaction [Streptozocin results in increased lipid catabolic process], in Pancreas (PMID 29223569)
- bisphenol A diglycidyl ether inhibits the reaction [mangiferin inhibits the reaction [[Methotrexate results in increased lipid oxidation] which results in increased abundance of Malondialdehyde]], in Kidney (PMID 36249937)
- mangiferin inhibits the reaction [[Methotrexate results in increased lipid oxidation] which results in increased abundance of Malondialdehyde], in Kidney (PMID 36249937)
- mangiferin inhibits the reaction [tert-Butylhydroperoxide results in increased lipid oxidation], in Hepatocytes, Cells, Cultured (PMID 18502604)
- mangiferin inhibits the reaction [tert-Butylhydroperoxide results in increased membrane lipid catabolic process], in Hepatocytes, Cells, Cultured (PMID 18502604)
- bisphenol A diglycidyl ether inhibits the reaction [mangiferin inhibits the reaction [[Methotrexate affects nitric oxide metabolic process] which results in increased abundance of Nitric Oxide]], in Serum (PMID 36249937)
- mangiferin inhibits the reaction [[Methotrexate affects nitric oxide metabolic process] which results in increased abundance of Nitric Oxide], in Serum (PMID 36249937)
- mangiferin inhibits the reaction [Streptozocin affects pancreas morphogenesis], in Pancreas, Islets of Langerhans (PMID 29223569)
- mangiferin inhibits the reaction [Streptozocin results in increased protein oxidation], in Pancreas (PMID 29223569)
- mangiferin affects regulation of mitochondrial membrane permeability, in Liver, Mitochondria, Liver (PMID 15979560)
- mangiferin affects response to glucose, in Serum (PMID 22948814)
- [mangiferin co-treated with Sitagliptin Phosphate] affects response to glucose, in Serum (PMID 22948814)
- mangiferin inhibits the reaction [Iron-Dextran Complex results in increased stress response to metal ion], in Liver (PMID 18243014)
- mangiferin affects triglyceride biosynthetic process, in Liver (PMID 25123789)
- mangiferin inhibits the reaction [Dietary Fats results in increased triglyceride biosynthetic process], in Plasma (PMID 22292039)
- mangiferin inhibits the reaction [Streptozocin results in increased triglyceride biosynthetic process], in Liver (PMID 29223569)
- mangiferin inhibits the reaction [[Streptozocin affects triglyceride metabolic process] which results in increased abundance of Triglycerides], in Plasma (PMID 37044004)
- mangiferin inhibits the reaction [Oxygen deficiency results in increased vasoconstriction], in Lung (PMID 9692515)
